Organism: Buchnera aphidicola subsp. Acyrthosiphon pisum (strain APS) (Acyrthosiphon pisum symbiotic bacterium)

Sub-pathway: glutaryl-CoA from L-lysine
Step 6 of 6: Dihydrolipoyllysine-residue succinyltransferase component of 2-oxoglutarate dehydrogenase complex, gene sucB (BU303), UniProt P57389, EC 2.3.1.61
  N(6)-[(R)-dihydrolipoyl]-L-lysyl-[protein] + succinyl-CoA = N(6)-[(R)-S(8)-succinyldihydrolipoyl]-L-lysyl-[protein] + CoA [RHEA:15213]
  Cofactors: (R)-lipoate
  Function: E2 component of the 2-oxoglutarate dehydrogenase (OGDH) complex which catalyzes the second step in the conversion of 2-oxoglutarate to succinyl-CoA and CO(2).

Pathway: L-lysine degradation via saccharopine pathway (amino-acid degradation) in Buchnera aphidicola subsp. Acyrthosiphon pisum (strain APS) (Acyrthosiphon pisum symbiotic bacterium).
